Ortholog: anaphase-promoting complex subunit 15
KEGG ortholog K25228
Symbol: APC15, ANAPC15

Pathways:
Cell cycle (map04110)
Oocyte meiosis (map04114)
Ubiquitin mediated proteolysis (map04120)
Progesterone-mediated oocyte maturation (map04914)
Human T-cell leukemia virus 1 infection (map05166)

Functional classification:
KEGG Orthology (KO) > Brite Hierarchies > Protein families: genetic information processing > Ubiquitin system
KEGG Orthology (KO) > Brite Hierarchies > Protein families: genetic information processing > Chromosome and associated proteins
Ubiquitin system > Ubiquitin ligases (E3) > Multi subunit type E3 > APC/C > Other subunits
Chromosome and associated proteins > Eukaryotic type > Sister chromatid separation proteins > APC/C complex

Genes in model organisms:
Homo sapiens (human): ANAPC15
Mus musculus (house mouse): Anapc15
Drosophila melanogaster (fruit fly): CG15237
Rattus norvegicus (rat): Anapc15
Danio rerio (zebrafish): anapc15

References:
Mansfeld J et al. APC15 drives the turnover of MCC-CDC20 to make the spindle assembly checkpoint responsive to kinetochore attachment. Nat Cell Biol 13:1234-43 (2011) doi:10.1038/ncb2347
